A drug

Properties:
Formula: C14H10Cl2NO2. Na. H2O
Exact mass: 335.0092
Mol weight: 336.14

Efficacy:
Anti-inflammatory, COX inhibitor

Diseases:
Rheumatoid arthritis
Ankylosing spondylitis

Targets:
PTGS1 (COX1)
PTGS2 (COX2)

Pathways of the targets:
Arachidonic acid metabolism (hsa00590)

Class:
Anti-inflammatory
DG01504  Nonsteroidal anti-inflammatory drug (NSAID)
DG01911  Anti-inflammatory drug, fenamic acid derivatives

Name of this drug: Meclofenamate sodium (USP)
KEGG drug D00169
Also called: Meclofenamate sodium monohydrate; Meclomen (TN)

Classification:
Anatomical Therapeutic Chemical (ATC) classification > M MUSCULO-SKELETAL SYSTEM > M01 ANTIINFLAMMATORY AND ANTIRHEUMATIC PRODUCTS > M01A ANTIINFLAMMATORY AND ANTIRHEUMATIC PRODUCTS, NON-STEROIDS > M01AG Fenamates > M01AG04 Meclofenamic acid
Anatomical Therapeutic Chemical (ATC) classification > M MUSCULO-SKELETAL SYSTEM > M02 TOPICAL PRODUCTS FOR JOINT AND MUSCULAR PAIN > M02A TOPICAL PRODUCTS FOR JOINT AND MUSCULAR PAIN > M02AA Antiinflammatory preparations, non-steroids for topical use > M02AA18 Meclofenamic acid
USP drug classification > Analgesics > Nonsteroidal Anti-inflammatory Drugs > Meclofenamate
Drug groups > Anti-inflammatory > DG01504  Nonsteroidal anti-inflammatory drug (NSAID) > DG01911  Anti-inflammatory drug, fenamic acid derivatives > DG00758  Meclofenamic acid
Drug classes > Anti-inflammatory > DG01504  Nonsteroidal anti-inflammatory drug (NSAID)
Target-based classification of drugs > Enzymes > Oxidoreductases (EC1) > Prostaglandin synthase > PTGS1 (COX1)
Target-based classification of drugs > Enzymes > Oxidoreductases (EC1) > Prostaglandin synthase > PTGS2 (COX2)

Comment:
Fenamic acid derivative
ATC code: M01AG04 M02AA18
Chemical structure group: DG00758
Product (DG00758): D00169<US>

Cross-references:
PubChem: 7847237
LigandBox: D00169
